Hydrogen Peroxide (part 4 of 23)
Homo sapiens, Comparative Toxicogenomics Database, MeSH D006861

- cordycepin inhibits the reaction [Hydrogen Peroxide results in increased expression of CASP3 mRNA] (PMID 32714076)
- CYP26A1 protein inhibits the reaction [Hydrogen Peroxide results in increased cleavage of CASP3 protein] (PMID 15703382)
- dendrobine inhibits the reaction [Hydrogen Peroxide results in increased expression of CASP3 protein] (PMID 36058301)
- epigallocatechin gallate inhibits the reaction [Hydrogen Peroxide results in increased cleavage of and results in increased activity of CASP3 protein] (PMID 12672908, 15795422)
- epigallocatechin gallate inhibits the reaction [Hydrogen Peroxide results in increased cleavage of CASP3 protein] (PMID 39667565)
- er-xian decoction inhibits the reaction [Hydrogen Peroxide results in increased expression of CASP3 protein] (PMID 36567042)
- Estradiol inhibits the reaction [Hydrogen Peroxide results in increased expression of CASP3 protein] (PMID 36567042)
- EUK-172 inhibits the reaction [Hydrogen Peroxide results in increased activity of CASP3 protein] (PMID 23041154)
- formononetin inhibits the reaction [Hydrogen Peroxide results in increased cleavage of CASP3 protein] (PMID 34077701)
- Ginkgo biloba extract affects the reaction [Hydrogen Peroxide results in increased cleavage of and results in increased activity of CASP3 protein] (PMID 19414004)
- [[Gold results in decreased abundance of Glutathione] which results in increased abundance of Hydrogen Peroxide] which results in increased activity of CASP3 protein (PMID 21621595)
- [GYY 4137 results in increased abundance of Hydrogen Sulfide] inhibits the reaction [Hydrogen Peroxide results in increased cleavage of CASP3 protein] (PMID 26422756)
- HGF protein inhibits the reaction [Hydrogen Peroxide results in increased cleavage of CASP3 protein] (PMID 31313457)
- homoeriodictyol inhibits the reaction [Hydrogen Peroxide results in increased cleavage of CASP3 protein] (PMID 29902531)
- Hydrogen Peroxide inhibits the reaction [Arsenic Trioxide results in increased activity of CASP3 protein] (PMID 15142122)
- Hydrogen Peroxide inhibits the reaction [SIRT1 protein results in decreased cleavage of CASP3 protein] (PMID 24451382)
- Hydrogen Peroxide promotes the reaction [Rotenone results in increased activity of CASP3 protein] (PMID 12177198)
- Hydrogen Peroxide results in decreased expression of and results in increased cleavage of CASP3 protein (PMID 31313457)
- Hydrogen Peroxide results in increased cleavage of and results in increased activity of CASP3 protein (PMID 12672908, 15795422, 19414004)
- Hydrogen Peroxide results in increased expression of and results in increased activity of CASP3 protein (PMID 22358095)
- IGF1 protein promotes the reaction [kurarinone inhibits the reaction [Hydrogen Peroxide results in increased activity of CASP3 protein]] (PMID 36114797)
- IL6 protein inhibits the reaction [Hydrogen Peroxide results in increased activity of CASP3 protein] (PMID 22471522)
- kahweol inhibits the reaction [Hydrogen Peroxide results in increased activity of CASP3 protein] (PMID 31306736)
- KISS1 protein affects the reaction [Hydrogen Peroxide results in increased cleavage of CASP3 protein] (PMID 32043704)
- kukoamine B inhibits the reaction [Hydrogen Peroxide results in increased expression of CASP3 protein] (PMID 26164594)
- kurarinone inhibits the reaction [Hydrogen Peroxide results in increased activity of CASP3 protein] (PMID 36114797)
- Liraglutide inhibits the reaction [Hydrogen Peroxide results in increased cleavage of CASP3 protein] (PMID 31173752)
- luteolin-7-glucoside inhibits the reaction [Hydrogen Peroxide results in increased cleavage of CASP3 protein] (PMID 31157476)
- lycium barbarum polysaccharide inhibits the reaction [Hydrogen Peroxide results in increased expression of CASP3 mRNA] (PMID 38202631)
- Melatonin inhibits the reaction [Hydrogen Peroxide results in increased cleavage of CASP3 protein] (PMID 30404999)
- Melatonin promotes the reaction [Hydrogen Peroxide results in increased activity of CASP3 protein] (PMID 21431366)
- MIR126 mRNA promotes the reaction [Resveratrol inhibits the reaction [Hydrogen Peroxide results in increased activity of CASP3 protein]] (PMID 24107596)
- myricitrin inhibits the reaction [Hydrogen Peroxide results in increased activity of CASP3 protein] (PMID 23639522)
- Phosphocreatine inhibits the reaction [Hydrogen Peroxide results in increased expression of CASP3 protein] (PMID 37648050)
- Quercetin inhibits the reaction [Hydrogen Peroxide results in increased activity of CASP3 protein] (PMID 18385095)
- Quercetin inhibits the reaction [Hydrogen Peroxide results in increased cleavage of and results in increased activity of CASP3 protein] (PMID 12672908, 15795422)
- Quercetin inhibits the reaction [Hydrogen Peroxide results in increased expression of CASP3 mRNA] (PMID 20361964)
- Resveratrol inhibits the reaction [Hydrogen Peroxide results in increased activity of CASP3 protein] (PMID 24107596)
- Resveratrol inhibits the reaction [Hydrogen Peroxide results in increased expression of and results in increased activity of CASP3 protein] (PMID 22358095)
- Saponins inhibits the reaction [Hydrogen Peroxide results in increased expression of CASP3 mRNA] (PMID 29274434)
- [sodium arsenite co-treated with Hydrogen Peroxide] results in increased cleavage of CASP3 protein (PMID 18977016)
- [sodium cyanate co-treated with Hydrogen Peroxide] results in increased activity of CASP3 protein (PMID 28400100)
- Stilbenes inhibits the reaction [Hydrogen Peroxide results in increased expression of and results in increased activity of CASP3 protein] (PMID 22358095)
- TNF protein affects the reaction [Hydrogen Peroxide results in increased activity of CASP3 protein] (PMID 22471522)
- Wortmannin inhibits the reaction [Hydrogen Peroxide inhibits the reaction [Arsenic Trioxide results in increased activity of CASP3 protein]] (PMID 15142122)
- Wortmannin inhibits the reaction [Liraglutide inhibits the reaction [Hydrogen Peroxide results in increased cleavage of CASP3 protein]] (PMID 31173752)
- Zinc Sulfate inhibits the reaction [Hydrogen Peroxide results in increased activity of CASP3 protein] (PMID 20096349)
- Acetylcysteine inhibits the reaction [Hydrogen Peroxide results in increased cleavage of CASP7 protein] (PMID 31313457)
- formononetin inhibits the reaction [Hydrogen Peroxide results in increased cleavage of CASP7 protein] (PMID 34077701)
- HGF protein inhibits the reaction [Hydrogen Peroxide results in increased cleavage of CASP7 protein] (PMID 31313457)
- Hydrogen Peroxide results in decreased expression of and results in increased cleavage of CASP7 protein (PMID 31313457)
- Melatonin promotes the reaction [Hydrogen Peroxide results in increased activity of CASP8 protein] (PMID 21431366)
- Acetylcysteine inhibits the reaction [Hydrogen Peroxide results in increased cleavage of CASP9 protein] (PMID 31313457)
- alpha-Tocopherol inhibits the reaction [Hydrogen Peroxide results in increased expression of CASP9 protein] (PMID 36058301)
- Aspirin inhibits the reaction [Hydrogen Peroxide results in increased activity of CASP9 protein] (PMID 14753751)
- dendrobine inhibits the reaction [Hydrogen Peroxide results in increased expression of CASP9 protein] (PMID 36058301)
- EUK-134 inhibits the reaction [Hydrogen Peroxide results in increased cleavage of CASP9 protein] (PMID 25005833)
- HGF protein inhibits the reaction [Hydrogen Peroxide results in increased cleavage of CASP9 protein] (PMID 31313457)
- homoeriodictyol inhibits the reaction [Hydrogen Peroxide results in increased cleavage of CASP9 protein] (PMID 29902531)
- Hydrogen Peroxide results in decreased expression of and results in increased cleavage of CASP9 protein (PMID 31313457)
- kahweol inhibits the reaction [Hydrogen Peroxide results in increased activity of CASP9 protein] (PMID 31306736)
- kukoamine B inhibits the reaction [Hydrogen Peroxide results in increased expression of CASP9 protein] (PMID 26164594)
- Melatonin inhibits the reaction [Hydrogen Peroxide results in increased cleavage of CASP9 protein] (PMID 30404999)
- Melatonin promotes the reaction [Hydrogen Peroxide results in increased activity of CASP9 protein] (PMID 21431366)
- Phosphocreatine inhibits the reaction [Hydrogen Peroxide results in increased expression of CASP9 protein] (PMID 37648050)
- Quercetin inhibits the reaction [Hydrogen Peroxide results in increased cleavage of CASP9 protein] (PMID 25108166)
- Quercetin inhibits the reaction [Hydrogen Peroxide results in increased expression of CASP9 mRNA] (PMID 20361964)
- Saponins inhibits the reaction [Hydrogen Peroxide results in increased expression of CASP9 mRNA] (PMID 29274434)
- [sodium cyanate co-treated with Hydrogen Peroxide] results in increased activity of CASP9 protein (PMID 28400100)
- 4-((alpha-L-rhamnosyloxy)benzyl)isothiocyanate inhibits the reaction [Hydrogen Peroxide results in decreased expression of CAT mRNA] (PMID 31521693)
- 7-(3,4 dihydroxyphenyl)-5-hydroxy-1-phenyl-1-heptene inhibits the reaction [Hydrogen Peroxide results in decreased activity of CAT protein] (PMID 21044678)
- Acetylcysteine inhibits the reaction [Hydrogen Peroxide results in decreased activity of CAT protein] (PMID 31157476)
- alpha-Tocopherol inhibits the reaction [Hydrogen Peroxide results in decreased expression of and results in decreased activity of CAT protein] (PMID 36058301)
- alpha-Tocopherol inhibits the reaction [Hydrogen Peroxide results in decreased expression of CAT mRNA] (PMID 36058301)
- [Amitrole results in decreased activity of CAT protein] which results in increased abundance of Hydrogen Peroxide (PMID 31162603)
- [Amitrole results in decreased activity of CAT protein] which results in increased susceptibility to Hydrogen Peroxide (PMID 9569045)
- bergenin inhibits the reaction [Hydrogen Peroxide results in decreased activity of CAT protein] (PMID 34499403)
- brusatol inhibits the reaction [Saponins inhibits the reaction [Hydrogen Peroxide results in decreased expression of CAT mRNA]] (PMID 29274434)
- CAT inhibits the reaction [Hydrogen Peroxide results in increased expression of DDIT3 mRNA] (PMID 21703327)
- CAT protein affects the susceptibility to Hydrogen Peroxide (PMID 11178967)
- CAT protein inhibits the reaction [1-Butanol results in increased susceptibility to Hydrogen Peroxide] (PMID 20417698)
- CAT protein inhibits the reaction [Acetylcysteine results in increased abundance of Hydrogen Peroxide] (PMID 7491977)
- CAT protein inhibits the reaction [[DCXR protein results in increased metabolism of Vitamin K 3] which results in increased chemical synthesis of Hydrogen Peroxide] (PMID 28595002)
- CAT protein inhibits the reaction [Dithiothreitol results in increased abundance of Hydrogen Peroxide] (PMID 7491977)
- CAT protein inhibits the reaction [Hydrogen Peroxide promotes the reaction [TRPC5 protein results in increased transport of Calcium]] (PMID 21127073)
- CAT protein inhibits the reaction [Hydrogen Peroxide results in decreased expression of EPO protein] (PMID 7980410)
- CAT protein inhibits the reaction [Hydrogen Peroxide results in increased expression of FOS mRNA] (PMID 9525474)
- CAT protein inhibits the reaction [Hydrogen Peroxide results in increased expression of MIR21 mRNA] (PMID 22387281)
- CAT protein inhibits the reaction [Hydrogen Peroxide results in increased expression of TNFRSF1A protein] (PMID 9870925)
- CAT protein inhibits the reaction [Hydrogen Peroxide results in increased mutagenesis of CD59 gene] (PMID 12361925)
- CAT protein inhibits the reaction [Hydrogen Peroxide results in increased phosphorylation of and results in increased activity of MAPK1 protein] (PMID 11603923)
- CAT protein inhibits the reaction [Hydrogen Peroxide results in increased phosphorylation of and results in increased activity of MAPK3 protein] (PMID 11603923)
- CAT protein inhibits the reaction [Hydrogen Peroxide results in increased phosphorylation of MAPK1 protein] (PMID 22387281)
- CAT protein inhibits the reaction [Hydrogen Peroxide results in increased phosphorylation of MAPK3 protein] (PMID 22387281)
- CAT protein inhibits the reaction [Hydrogen Peroxide results in increased phosphorylation of RELA protein] (PMID 22387281)
- CAT protein inhibits the reaction [Hydrogen Peroxide results in increased secretion of CXCL8 protein] (PMID 8969274)
- CAT protein inhibits the reaction [Mercaptoethanol results in increased abundance of Hydrogen Peroxide] (PMID 7491977)
- CAT protein inhibits the reaction [[MPO protein co-treated with Hydrogen Peroxide] results in increased oxidation of Albuterol] (PMID 19462961)
- CAT protein inhibits the reaction [[MPO protein co-treated with Hydrogen Peroxide] results in increased oxidation of Fenoterol] (PMID 19462961)
- CAT protein inhibits the reaction [nevadensin results in increased abundance of Hydrogen Peroxide] (PMID 34635930)
- CAT protein inhibits the reaction [osimertinib results in increased abundance of Hydrogen Peroxide] (PMID 28237877)
- CAT protein inhibits the reaction [[POR protein results in increased metabolism of Diquat] which results in increased abundance of Hydrogen Peroxide] (PMID 21215309)
- CAT protein inhibits the reaction [[POR protein results in increased metabolism of Paraquat] which results in increased abundance of Hydrogen Peroxide] (PMID 21215309)
- CAT protein inhibits the reaction [SOD2 protein results in increased abundance of Hydrogen Peroxide] (PMID 24024155)
- CAT protein inhibits the reaction [sodium arsenite results in increased abundance of Hydrogen Peroxide] (PMID 11641398)
- CAT protein inhibits the reaction [Zinc results in increased abundance of Hydrogen Peroxide] (PMID 25462065)
- CAT protein results in decreased abundance of Hydrogen Peroxide (PMID 18930813)
- CAT protein results in decreased susceptibility to Hydrogen Peroxide (PMID 10751631, 10754530, 12633745)
- Curcumin inhibits the reaction [Hydrogen Peroxide results in decreased expression of CAT mRNA] (PMID 31521693)
- dendrobine inhibits the reaction [Hydrogen Peroxide results in decreased expression of and results in decreased activity of CAT protein] (PMID 36058301)
- dendrobine inhibits the reaction [Hydrogen Peroxide results in decreased expression of CAT mRNA] (PMID 36058301)
- er-xian decoction inhibits the reaction [Hydrogen Peroxide results in decreased expression of CAT mRNA] (PMID 36567042)
- er-xian decoction inhibits the reaction [Hydrogen Peroxide results in decreased expression of CAT protein] (PMID 36567042)
- Estradiol inhibits the reaction [Hydrogen Peroxide results in decreased expression of CAT mRNA] (PMID 36567042)
- Estradiol inhibits the reaction [Hydrogen Peroxide results in decreased expression of CAT protein] (PMID 36567042)
- gentian root extract inhibits the reaction [Hydrogen Peroxide results in decreased expression of CAT protein] (PMID 37894611)
- [Hydrogen Peroxide co-treated with (N-propargyl-(3R) aminoindan-5-yl)-ethyl methyl carbamate] results in increased expression of CAT mRNA (PMID 18598687)
- [Hydrogen Peroxide co-treated with Quinic Acid analog] results in increased expression of CAT mRNA (PMID 21751221)
- Hydrogen Peroxide results in decreased expression of and results in decreased activity of CAT protein (PMID 36058301)
- Hydrogen Peroxide results in increased expression of and results in increased degradation of CAT mRNA (PMID 33248029)
- [Hydrogen Peroxide results in increased expression of MIR30B mRNA] which results in decreased expression of CAT mRNA (PMID 22880027)
- [Hydrogen Peroxide results in increased expression of MIR30B mRNA] which results in decreased expression of CAT protein (PMID 22880027)
- luteolin-7-glucoside inhibits the reaction [Hydrogen Peroxide results in decreased activity of CAT protein] (PMID 31157476)
- myricitrin inhibits the reaction [Hydrogen Peroxide results in decreased activity of CAT protein] (PMID 23639522)
- NFE2L2 protein affects the reaction [dendrobine inhibits the reaction [Hydrogen Peroxide results in decreased expression of CAT protein]] (PMID 36058301)
- NFE2L2 protein affects the reaction [Hydrogen Peroxide results in decreased expression of CAT protein] (PMID 36058301)
- nitroxoline inhibits the reaction [Hydrogen Peroxide results in decreased expression of CAT protein] (PMID 31638783)
- (N-propargyl-(3R) aminoindan-5-yl)-ethyl methyl carbamate inhibits the reaction [Hydrogen Peroxide results in decreased activity of CAT protein] (PMID 18598687)
- PPARG protein promotes the reaction [bergenin inhibits the reaction [Hydrogen Peroxide results in decreased activity of CAT protein]] (PMID 34499403)
- Quercetin inhibits the reaction [Hydrogen Peroxide results in decreased activity of CAT protein] (PMID 25108166)
- Saponins inhibits the reaction [Hydrogen Peroxide results in decreased activity of CAT protein] (PMID 29274434)
- Saponins inhibits the reaction [Hydrogen Peroxide results in decreased expression of CAT mRNA] (PMID 29274434)
- [SOD1 protein co-treated with CAT protein] results in decreased susceptibility to Hydrogen Peroxide (PMID 16677106)
- taxifolin inhibits the reaction [Hydrogen Peroxide results in increased activity of CAT protein] (PMID 38574953)
- torularhodin inhibits the reaction [Hydrogen Peroxide results in decreased activity of CAT protein] (PMID 28112004)
- torulene inhibits the reaction [Hydrogen Peroxide results in decreased activity of CAT protein] (PMID 28112004)
- CAV1 protein results in increased susceptibility to Hydrogen Peroxide (PMID 12640124)
- Hydrogen Peroxide inhibits the reaction [Acetylcysteine results in increased ubiquitination of and results in increased degradation of CAV1 protein] (PMID 21148404)
- Hydrogen Peroxide promotes the reaction [CAVIN1 protein binds to CAV1 protein] (PMID 21705337)
- Hydrogen Peroxide promotes the reaction [SIRT1 protein binds to CAV1 protein] (PMID 25512378)
- Quercetin inhibits the reaction [Hydrogen Peroxide results in increased expression of CAV1 mRNA] (PMID 18385095)
- Quercetin inhibits the reaction [Hydrogen Peroxide results in increased expression of CAV1 protein] (PMID 18385095)
- SB 203580 inhibits the reaction [Hydrogen Peroxide promotes the reaction [SP1 protein results in increased expression of CAV1 protein]] (PMID 17108117)
- SB 203580 inhibits the reaction [Hydrogen Peroxide results in increased phosphorylation of CAV1 protein] (PMID 25512378)
- wogonin inhibits the reaction [Hydrogen Peroxide results in increased phosphorylation of CAV1 protein] (PMID 23246481)
- Wortmannin inhibits the reaction [CAV1 protein results in increased susceptibility to Hydrogen Peroxide] (PMID 12640124)
- Quercetin inhibits the reaction [Hydrogen Peroxide results in increased expression of CAVIN1 protein] (PMID 21705337)
- Vitamin E inhibits the reaction [Hydrogen Peroxide results in increased expression of CAVIN1 protein] (PMID 21705337)
- [Hydrogen Peroxide co-treated with Theophylline] results in decreased expression of CCDC30 protein (PMID 18951874)
- [Hydrogen Peroxide co-treated with Theophylline] results in decreased expression of CCDC82 protein (PMID 18951874)
- [Hydrogen Peroxide co-treated with Theophylline] results in decreased expression of CCDC93 protein (PMID 18951874)
- anagliptin inhibits the reaction [Hydrogen Peroxide results in increased expression of CCL2 mRNA] (PMID 31586451)
- [Hydrogen Peroxide co-treated with Theophylline] results in decreased expression of CCL2 protein (PMID 18951874)
- Quercetin inhibits the reaction [Hydrogen Peroxide results in increased expression of CCL2 mRNA] (PMID 9292787)
- SB 203580 inhibits the reaction [Hydrogen Peroxide results in increased expression of CCL2 mRNA] (PMID 16143069)
- Selenium inhibits the reaction [Hydrogen Peroxide results in increased expression of CCL2 mRNA] (PMID 16143069)
- PTPN6 protein inhibits the reaction [Hydrogen Peroxide results in increased expression of CCL20 protein] (PMID 18441283)
- [Copper co-treated with Hydrogen Peroxide] promotes the reaction [CCL5 protein binds to CCL5 protein] (PMID 21963154)
- [Copper co-treated with Hydrogen Peroxide] results in increased activity of CCL5 protein (PMID 21963154)
- Heparitin Sulfate inhibits the reaction [Hydrogen Peroxide results in increased degradation of CCL5 protein] (PMID 21963154)
- Heparitin Sulfate inhibits the reaction [Hydrogen Peroxide results in increased degradation of [CCL5 protein binds to CCL5 protein]] (PMID 21963154)
- Hydrogen Peroxide results in increased degradation of [CCL5 protein binds to CCL5 protein] (PMID 21963154)
- PTPN6 protein inhibits the reaction [Hydrogen Peroxide results in increased expression of CCL5 protein] (PMID 18441283)
- naringin inhibits the reaction [Hydrogen Peroxide results in decreased expression of CCND1 protein] (PMID 26482937)
- Resveratrol inhibits the reaction [Hydrogen Peroxide results in increased expression of CCND1 mRNA] (PMID 27049278)
- [Hydrogen Peroxide co-treated with Theophylline] results in increased expression of CCSER2 protein (PMID 18951874)
- [Hydrogen Peroxide co-treated with Theophylline] results in decreased expression of CD33 protein (PMID 18951874)
- [Hydrogen Peroxide results in increased abundance of Reactive Oxygen Species] which results in increased expression of CD44 mRNA (PMID 24489904)
- Dimethyl Sulfoxide inhibits the reaction [Hydrogen Peroxide results in increased mutagenesis of CD59 gene] (PMID 12361925)
- Acetylcysteine inhibits the reaction [Hydrogen Peroxide results in increased expression of CD86 protein] (PMID 20417223)
- Hydrogen Peroxide affects the reaction [tubeimoside II affects the reaction [TGFB1 protein affects the expression of CDH1 protein]] (PMID 33412154)
- Hydrogen Peroxide promotes the reaction [Cadmium Chloride results in increased cleavage of CDH1 protein] (PMID 18791180)
- [Hydrogen Peroxide results in increased abundance of Reactive Oxygen Species] which results in decreased expression of CDH1 mRNA (PMID 24489904)
- Hydrogen Peroxide inhibits the reaction [CDH5 protein binds to CTNNB1 protein] (PMID 24211779)
- [Hydrogen Peroxide co-treated with Theophylline] results in increased expression of CDK13 protein (PMID 18951874)
- 6-chloro-2,3,4,9-tetrahydro-1H-carbazole-1-carboxamide inhibits the reaction [Nicotinamide Mononucleotide inhibits the reaction [Hydrogen Peroxide results in increased expression of CDKN1A protein]] (PMID 37640247)
- Ascorbic Acid inhibits the reaction [Hydrogen Peroxide results in increased expression of CDKN1A mRNA] (PMID 36500241)
- CDKN1A protein affects the reaction [Hydrogen Peroxide results in increased expression of and affects the localization of NFE2L2 protein] (PMID 29486183)
- CDKN1A protein affects the reaction [Hydrogen Peroxide results in increased expression of HMOX1 protein] (PMID 29486183)
- CDKN1A protein affects the susceptibility to Hydrogen Peroxide (PMID 28757460, 29486183)
- CYP26A1 protein inhibits the reaction [[Tretinoin co-treated with Hydrogen Peroxide] results in increased expression of CDKN1A protein] (PMID 15703382)
- Dicumarol inhibits the reaction [Nicotinamide Mononucleotide inhibits the reaction [Hydrogen Peroxide results in increased expression of CDKN1A protein]] (PMID 37640247)
- EUK-134 inhibits the reaction [Hydrogen Peroxide results in increased expression of CDKN1A protein] (PMID 25005833)
- Hydrogen Peroxide promotes the reaction [Butylated Hydroxyanisole results in increased expression of CDKN1A mRNA] (PMID 29486183)
- Hydrogen Peroxide promotes the reaction [NFE2L2 protein binds to CDKN1A promoter] (PMID 29486183)
- Hydrogen Peroxide results in increased expression of and results in increased phosphorylation of CDKN1A protein (PMID 29486183)
- [Hydrogen Peroxide results in increased expression of TP53 protein] which results in increased expression of CDKN1A protein (PMID 15081873)
- inotodiol inhibits the reaction [Hydrogen Peroxide results in increased expression of CDKN1A mRNA] (PMID 35759867)
- NFE2L2 protein affects the reaction [Hydrogen Peroxide results in increased expression of CDKN1A mRNA] (PMID 29486183)
- NFE2L2 protein affects the reaction [Hydrogen Peroxide results in increased expression of CDKN1A protein] (PMID 29486183)
- Nicotinamide Mononucleotide inhibits the reaction [Hydrogen Peroxide results in increased expression of CDKN1A protein] (PMID 37640247)
- N-(oxo-5,6-dihydrophenanthridin-2-yl)-N,N-dimethylacetamide hydrochloride inhibits the reaction [Hydrogen Peroxide results in increased expression of CDKN1A protein] (PMID 30139380)
- nuciferine inhibits the reaction [Hydrogen Peroxide results in increased expression of CDKN1A mRNA] (PMID 36500241)
- Pergolide inhibits the reaction [[Hydrogen Peroxide results in increased expression of TP53 protein] which results in increased expression of CDKN1A protein] (PMID 15081873)
- Quercetin inhibits the reaction [Hydrogen Peroxide results in increased expression of CDKN1A protein] (PMID 25108166)
- Resveratrol inhibits the reaction [Hydrogen Peroxide results in increased expression of CDKN1A mRNA] (PMID 27049278)
- SIRT1 protein promotes the reaction [N-(oxo-5,6-dihydrophenanthridin-2-yl)-N,N-dimethylacetamide hydrochloride inhibits the reaction [Hydrogen Peroxide results in increased expression of CDKN1A protein]] (PMID 30139380)
- SN50 peptide inhibits the reaction [[Hydrogen Peroxide results in increased expression of TP53 protein] which results in increased expression of CDKN1A protein] (PMID 15081873)
- TP53 affects the reaction [Hydrogen Peroxide results in increased expression of CDKN1A mRNA] (PMID 24067374)
- TP53 protein affects the reaction [Hydrogen Peroxide results in increased expression of CDKN1A mRNA] (PMID 8943236)
- [Tretinoin co-treated with Hydrogen Peroxide] results in increased expression of CDKN1A protein (PMID 15703382)
- 6-chloro-2,3,4,9-tetrahydro-1H-carbazole-1-carboxamide inhibits the reaction [Nicotinamide Mononucleotide inhibits the reaction [Hydrogen Peroxide results in increased expression of CDKN2A protein]] (PMID 37640247)
- Ascorbic Acid inhibits the reaction [Hydrogen Peroxide results in increased expression of CDKN2A mRNA] (PMID 36500241)
- Dicumarol inhibits the reaction [Nicotinamide Mononucleotide inhibits the reaction [Hydrogen Peroxide results in increased expression of CDKN2A protein]] (PMID 37640247)
- Hydrogen Peroxide promotes the reaction [MAPT results in increased expression of CDKN2A protein] (PMID 28526263)
- inotodiol inhibits the reaction [Hydrogen Peroxide results in increased expression of CDKN2A mRNA] (PMID 35759867)
- Nicotinamide Mononucleotide inhibits the reaction [Hydrogen Peroxide results in increased expression of CDKN2A protein] (PMID 37640247)
- nuciferine inhibits the reaction [Hydrogen Peroxide results in increased expression of CDKN2A mRNA] (PMID 36500241)
- Hydrogen Peroxide promotes the reaction [CEBPB protein binds to IL6 promoter] (PMID 9378980)
- tetramethylthiourea inhibits the reaction [Hydrogen Peroxide promotes the reaction [CEBPB protein binds to IL6 promoter]] (PMID 9378980)
- [Hydrogen Peroxide co-treated with Theophylline] results in decreased expression of CENPU protein (PMID 18951874)
- [Hydrogen Peroxide co-treated with Theophylline] results in decreased expression of CEP63 protein (PMID 18951874)
- [Hydrogen Peroxide co-treated with Theophylline] results in increased expression of CEPT1 protein (PMID 18951874)
- MIRLET7G mRNA inhibits the reaction [Hydrogen Peroxide results in increased expression of CHEK1 protein] (PMID 25972194)
- 2-morpholin-4-yl-6-thianthren-1-yl-pyran-4-one inhibits the reaction [Hydrogen Peroxide results in increased phosphorylation of CHEK2 protein] (PMID 24933654)
- 2-morpholin-4-yl-6-thianthren-1-yl-pyran-4-one inhibits the reaction [Resveratrol promotes the reaction [Hydrogen Peroxide results in increased phosphorylation of CHEK2 protein]] (PMID 24933654)
- Resveratrol promotes the reaction [Hydrogen Peroxide results in increased phosphorylation of CHEK2 protein] (PMID 24933654)
- Equol inhibits the reaction [Hydrogen Peroxide results in increased expression of CHUK mRNA] (PMID 39743035)
- Equol inhibits the reaction [Hydrogen Peroxide results in increased expression of CHUK protein] (PMID 39743035)
- Dimethyl Sulfoxide inhibits the reaction [Hydrogen Peroxide results in decreased expression of CLDN6 mRNA] (PMID 18661270)
- Dimethyl Sulfoxide inhibits the reaction [Hydrogen Peroxide results in decreased expression of CLDN9 mRNA] (PMID 18661270)
- [Gallic Acid co-treated with gallocatechol co-treated with epigallocatechin gallate co-treated with epicatechin gallate] affects the reaction [Hydrogen Peroxide affects the expression of CLOCK mRNA] (PMID 29061316)
- [Gallic Acid co-treated with gallocatechol co-treated with epigallocatechin gallate co-treated with epicatechin gallate] affects the reaction [Hydrogen Peroxide affects the expression of CLOCK protein] (PMID 29061316)
